Drug: Verdiperstat (USAN/INN)
KEGG drug D11684

[Properties]
- Formula: C11H15N3O2S
- Exact mass: 253.0885
- Mol weight: 253.32

[Efficacy]
- Myeloperoxidase inhibitor

[Targets]
- MPO

[Pathways of the targets]
- Phagocytosis (hsa04145)

[Classification]
- Target-based classification of drugs > Enzymes > Oxidoreductases (EC1) > Peroxygenase > MPO

[Comment]
- Treatment of multiple system atrophy

[Cross-references]
- CAS: 890655-80-8
- PubChem: 405226550
- PDB-CCD: W4Y[PDBj]
